MNXR195870: ATP:undecaprenol phosphotransferase

Reaction: di-trans,octa-cis-undecaprenol + ATP = di-trans,octa-cis-undecaprenyl phosphate + H(+) + ADP
Mass and charge balanced.
EC numbers: 2.7.1.66 (undecaprenol kinase)

The same reaction in each source database:
- MetaCyc UNDECAPRENOL-KINASE-RXN: di-trans,octa-cis-undecaprenol + ATP => di-trans,octa-cis-undecaprenyl phosphate + ADP + H+
- Rhea 28122: di-trans,octa-cis-undecaprenol + ATP = di-trans,octa-cis-undecaprenyl phosphate + ADP + H(+)
- ModelSEED rxn39509 (ATP:undecaprenol phosphotransferase): ATP + di-trans,poly-cis-Undecaprenol = ADP + H+ + di-trans,poly-cis-Undecaprenyl phosphate
